Reaction: H2O + dTTP <-> dTMP + Diphosphate (SABIO-RK)

Arabidopsis thaliana: In phosphorous-containing anhydrides (EC 3.6.1), NUDT1 (Q9CA40). Source: A nudix enzyme removes pyrophosphate from dihydroneopterin triphosphate in the folate synthesis pathway of bacteria and plants (PMID 15611104).
  H2O + dTTP => Diphosphate + dTMP; cofactor Mg2+
Arabidopsis thaliana: 8-oxo-dGTP diphosphatase (EC 3.6.1.55), NUDT1 (Q9CA40). Source: Comprehensive analysis of cytosolic Nudix hydrolases in Arabidopsis thaliana (PMID 15878881).
  dTTP + H2O => dTMP + Diphosphate; cofactor Mg2+; recombinant; pH 8, 37 °C; Vmax 1.333e-05 ± 1.667e-06 mol s^-1 g^-1, Km(dTTP) 1.56e-05 ± 3e-06 M, kcat 0.25 s^-1, concentration(unknown compound) 0.0033 to 0.0167 mg/ml, concentration(Mg2+) 0.005 M, kcat/Km(dTTP) 1.5e+04 M^-1 s^-1, concentration(dTTP) 5e-06 to 0.0003 M
Escherichia coli: 8-oxo-dGTP diphosphatase (EC 3.6.1.55), mutT (P08337). Source: Multiple enzyme activities of Escherichia coli MutT protein for sanitization of DNA and RNA precursor pools (PMID 15850400).
  H2O + dTTP => Diphosphate + dTMP; cofactor Mg2+; rate law Michaelis-Menten; recombinant; pH 8, 30 °C; concentration(Mg2+) 0.008 M, Km(dTTP) 0.0017 M, Vmax 0.0002667 mol s^-1 g^-1, Vmax/Km(dTTP) 0.155 l g^-1 s^-1, concentration(dTTP) 0.0001 to 0.005 M
Leishmania major: dUTP diphosphatase (EC 3.6.1.23), O15826. Source: Kinetic properties and inhibition of the dimeric dUTPase-dUDPase from Leishmania major (PMID 11420444).
  H2O + dTTP => Diphosphate + dTMP; rate law Michaelis-Menten; pH 8, 25 °C; concentration(dTTP) 5e-07 to 0.0005 M, kcat/Km(dTTP) 5500 M^-1 s^-1, concentration(unknown compound) 3e-07 M, kcat 8.6 s^-1, Km(dTTP) 0.001514 M
Mycobacterium smegmatis: ATP diphosphatase (EC 3.6.1.8).
  H2O + dTTP => dTMP + Diphosphate; rate law Michaelis-Menten; recombinant; pH 9.6, 37 °C; concentration(Mg2+) 0.005 M, kcat 1.383 ± 0.1833 s^-1, kcat/Km(dTTP) 966.7 M^-1 s^-1, concentration(dTTP) 0.0001 to 0.002 M, Km(dTTP) 0.0014 ± 0.0004 M, Vmax 3.833e-05 ± 5e-06 mol s^-1 g^-1, concentration(unknown compound) 0.05 mg/ml
Mycobacterium tuberculosis: ATP diphosphatase (EC 3.6.1.8).
  H2O + dTTP => Diphosphate + dTMP; rate law Michaelis-Menten; recombinant; pH 9.6, 37 °C; concentration(Mg2+) 0.005 M, Km(dTTP) 0.0013 ± 0.0002 M, kcat 0.9733 ± 0.065 s^-1, Vmax 2.667e-05 ± 1.667e-06 mol s^-1 g^-1, concentration(dTTP) 0.0001 to 0.002 M, concentration(unknown compound) 0.05 mg/ml, kcat/Km(dTTP) 733.3 M^-1 s^-1